A KEGG ortholog group

## Functional classification
- KEGG Orthology (KO) > Not Included in Pathway or Brite > Poorly characterized > Function unknown

This ortholog is uncharacterized protein.
KEGG ortholog K07066

## Genes in model organisms
- Synechocystis sp. PCC 6803: sll0658

## Cross-references
- COG: COG2405
